Organism: Escherichia coli K-12 MG1655
Source: RegulonDB 14.5
Location: 742827-746726, forward strand
Promoter sequences: the transcription start is the capital letter

Genes in order:
1. ybgI (b0710): radiation resistance protein YbgI
2. pxpB (b0711): 5-oxoprolinase component B
3. pxpC (b0712): 5-oxoprolinase component C
4. pxpA (b0713): 5-oxoprolinase component A
5. nei (b0714): endonuclease VIII

Transcription units:
- nei, from promoter neip (sigma70), start -31 from nei, sequence tcgcccgccgactacgctctgcatttgccgaaaaggggattgttgtcgcagcataaccccGattaataaagaatgaaaaaa. Weak evidence, PMID 30536863.
- ybgI, pxpB, pxpC, pxpA, nei, from promoter ybgIp1, start -208 from ybgI, sequence taattccacaattgacggcaacgtcacgtaatagttgcgcggcgtgcttgtgtttccttaAagttaaaactttgatacaga. Strong evidence, PMID 10637328.
- ybgI, pxpB, pxpC, pxpA, nei, from promoter ybgIp2, start -29 from ybgI, sequence tcttaatatgtcaaaagattggctatcgacgaactggcgaggtaacgctatgttaacggtGtagctatcagaatacggaag. Strong evidence, PMID 10637328.

Operon: ybgIJKL-nei
